iCHOv1_DG44: Thiamine metabolism
Organism: Cricetulus griseus
4 reactions and 1 gene.
The model file names no subsystems; reactions are grouped by the subsystem or pathway that their identifiers have in BiGG, VMH, KEGG or MetaCyc, so a group may be only a fragment of its pathway.

reaction | equation | compartment | EC | gene rule | PMID
Thiamin pyrophosphatase, mitochondrial | H2O + Thiamine diphosphate → H+ + Phosphate + Thiamin monophosphate | mitochondria | 3.6.1.-, 3.6.1.15 | - | -
Thiamin phosphatase | H2O + Thiamin monophosphate → Phosphate + Thiamin | cytosol | 3.1.3.2 | - | -
Thiamine-triphosphatase | H2O + Thiamin triphosphate → H+ + Phosphate + Thiamine diphosphate | cytosol | 3.6.1.28 | Thtpa | -
Thiamine diphosphate kinase | ATP + Thiamine diphosphate → ADP + Thiamin triphosphate | cytosol | 2.7.6.2, 2.7.4.15 | - | -